ModelSEED model template for human. Each reaction is followed by the functional roles that bring it into a model.

S-Adenosyl-L-methionine + Thiopurine <=> S-Adenosyl-homocysteine + H+ + Thiopurine S-methylether (rxn02629; conditional)
2 H2O + 2 O2 + Mercaptopurine <=> 2 H2O2 + 6-Thiourate (rxn11763; conditional)
PRPP + Mercaptopurine <=> PPi + H+ + 6-Thioinosine 5'-monophosphate (rxn11765; conditional)
S-Adenosyl-L-methionine + 6-Thioinosine 5'-monophosphate <=> S-Adenosyl-homocysteine + 6-Methylthioinosine-5'-monophosphate (rxn11767; conditional)
PRPP + 6-Methylmercaptopurine <=> PPi + 6-Methylthioinosine-5'-monophosphate (rxn11766; conditional)
PRPP + Thioguanine <=> PPi + 6-Thioguanosine monophosphate (rxn11773; conditional)
S-Adenosyl-L-methionine + 6-Thioguanosine monophosphate <=> S-Adenosyl-homocysteine + 6-Methylthioguanosine monophosphate (rxn11774; conditional)
H2O + Capecitabine <=> CO2 + 5'-Deoxy-5-fluorocytidine + 1-Pentanol (rxn12023; conditional)
H2O + H+ + 5'-Deoxy-5-fluorocytidine <=> NH3 + Doxifluridine (rxn11749; conditional)
Phosphate + Doxifluridine <=> 5-FU + 5-Deoxyribose-1-phosphate (rxn11750; conditional)
NADPH + H+ + 5-FU <=> NADP + 5-Fluorodihydrouracil (rxn11754; conditional)
H2O + 5-Fluorodihydrouracil <=> H+ + 2-Fluoro-3-ureidopropionic acid (rxn11755; conditional)
H2O + 2 H+ + 2-Fluoro-3-ureidopropionic acid <=> CO2 + NH3 + alpha-Fluoro-beta-alanine (rxn11756; conditional)
H2O + Irinotecan <=> H+ + SN-38 + 1,4'-Bipiperidine-1'-carboxylic acid (rxn12028; conditional)
UDPglucuronate + SN-38 <=> UDP + H+ + SN-38G (rxn11787; conditional)
H2O + NPC <=> H+ + SN-38 + 4-Amino-1-piperidinecarboxylic acid (rxn12030; conditional)
H2O + SN-38G <=> Glucuronate + SN-38 (rxn11788; conditional)
Ribose 1-phosphate + 5-FU <=> Phosphate + 5-Fluorouridine (rxn11757; conditional)
ATP + 5-Fluorouridine <=> ADP + H+ + 5-Fluorouridine monophosphate (rxn11760; conditional)
deoxyribose-1-phosphate + 5-FU <=> Phosphate + Floxuridine (rxn11758; conditional)
ATP + Floxuridine <=> ADP + H+ + 5-Fluorodeoxyuridine monophosphate (rxn11761; conditional)
PRPP + 5-FU <=> PPi + 5-Fluorouridine monophosphate (rxn11759; conditional)
H2O + NAD + 6-Thioinosine 5'-monophosphate <=> NADH + 6-Thioxanthine 5'-monophosphate (rxn11768; conditional)
  requires: IMP dehydrogenase (EC 1.1.1.205)
H2O + ATP + L-Glutamine + 6-Thioxanthine 5'-monophosphate <=> PPi + AMP + L-Glutamate + 2 H+ + 6-Thioguanosine monophosphate (rxn11772; conditional)
H2O + 6-Thioinosine-5'-triphosphate <=> PPi + 2 H+ + 6-Thioinosine 5'-monophosphate (rxn11771; conditional)
ATP + H+ + 6-Thioinosine 5'-monophosphate <=> ADP + 6-Thioinosine-5'-diphosphate (rxn12025; conditional)
ATP + 6-Thioinosine-5'-diphosphate <=> ADP + 6-Thioinosine-5'-triphosphate (rxn12026; conditional)
Acetyl-CoA + Isoniazid <=> CoA + N-Acetylisoniazid (rxn11776; conditional)
H2O + N-Acetylisoniazid <=> H+ + Isonicotinic acid + Acetylhydrazine (rxn11777; conditional)
Acetyl-CoA + Acetylhydrazine <=> CoA + Diacetylhydrazine (rxn11778; conditional)
H2O + Isoniazid <=> H+ + Hydrazine + Isonicotinic acid (rxn11779; gapfilling)
Pyruvate + Isoniazid <=> H2O + Isoniazid pyruvate (rxn11781; gapfilling)
Glycine + Isonicotinic acid <=> H2O + Isonicotinylglycine (rxn11780; gapfilling)
2-Oxoglutarate + Isoniazid <=> H2O + Isoniazid alpha-ketoglutaric acid (rxn11782; gapfilling)
H2O + SN-38G => beta-D-Glucuronic acid + SN-38 (rxn15727; gapfilling)

Name of this pathway: Drug metabolism - other enzymes